Representation of some zinc-induced apoptotic pathways
The Important Role of the Apoptotic Effects of Zinc in the Development of Cancers. Renty B. Franklin, et al. J Cell Biochem. ;106(5):750-757. PMC2727867, Figure 1

Representation of some zinc-induced apoptotic pathways. A. Direct effects on nucleus. B. Direct effects on mitochondria. C. Direct effect on apoptotic signaling pathways f1,f2,f3. C1/C2. Apoptotic signaling pathway effects on nucleus or mitochondria. D. Effects of mitochondrial factors on nucleus. E1/E2. Effects of mitochondrial factors mediated through the apoptotic signaling pathway.

Candidate Homo sapiens genes, from OCR of the figure and alias matching: F2, C2, F3
